Acetylcysteine
Oryctolagus cuniculus, Comparative Toxicogenomics Database, MeSH D000111

Interactions in context:
- Acetylcysteine inhibits the reaction [Nitroprusside results in increased activity of CASP3] (PMID 19725096)
- [Trimetazidine co-treated with Acetylcysteine co-treated with Ascorbic Acid co-treated with Insulin] inhibits the reaction [aluminum phosphide results in increased expression of NOS2 protein] (PMID 34665895)
- Acetylcysteine inhibits the reaction [Hydrogen Peroxide results in decreased phosphorylation of PRKACA protein] (PMID 37987213)
- Acetylcysteine inhibits the reaction [Tetrachlorodibenzodioxin affects the localization of PRKCD protein] (PMID 20846705)
- Acetylcysteine inhibits the reaction [Copper Sulfate results in increased expression of SOD1 mRNA] (PMID 16045547)
- Acetylcysteine inhibits the reaction [Nitroprusside results in increased expression of TP53] (PMID 19725096)

Effects on cell and tissue processes:
- Acetylcysteine inhibits the reaction [Nitroprusside results in increased apoptotic process], in Chondrocytes (PMID 19725096)
- Acetylcysteine inhibits the reaction [Tetrachlorodibenzodioxin results in increased apoptotic process], in Chondrocytes, Cells, Cultured (PMID 20153503)
- Buthionine Sulfoximine inhibits the reaction [Acetylcysteine inhibits the reaction [Nitroprusside results in increased apoptotic process]], in Chondrocytes (PMID 19725096)
- [Trimetazidine co-treated with Acetylcysteine co-treated with Ascorbic Acid co-treated with Insulin] inhibits the reaction [aluminum phosphide results in increased collagen fibril organization], in Liver (PMID 34665895)
- [Trimetazidine co-treated with Acetylcysteine co-treated with Ascorbic Acid co-treated with Insulin] inhibits the reaction [aluminum phosphide results in increased collagen fibril organization], in Heart (PMID 34665895)
- Acetylcysteine results in decreased positive regulation of apoptotic process, in Corpus Luteum (PMID 10342842)
- [Trimetazidine co-treated with Acetylcysteine co-treated with Ascorbic Acid co-treated with Insulin] inhibits the reaction [aluminum phosphide affects regulation of heart rate], in Cardiovascular System (PMID 34665895)
- Acetylcysteine inhibits the reaction [Nitroprusside results in increased response to oxidative stress], in Chondrocytes (PMID 19725096)
- Acetylcysteine inhibits the reaction [Tetrachlorodibenzodioxin results in increased response to oxidative stress], in Chondrocytes, Cells, Cultured (PMID 20153503)
- Buthionine Sulfoximine inhibits the reaction [Acetylcysteine inhibits the reaction [Nitroprusside results in increased response to oxidative stress]], in Chondrocytes (PMID 19725096)
